Automatic matches of the figure's words to Homo sapiens gene names (unchecked): BAP1, ATF3, SLC7A11, BRD4, SLC3A2, OTUB1, KEAP1, EIF2A, ATF4

Caption: SLC7A11 is regulated by transcriptional, post-transcriptional and post-translational mechanisms. Under stress conditions, such as oxidative stress and amino acid deficiency, the GCN2-eIF2α and KEAP1-NRF2 signal axes can induce SLC7A11 transcription, and the SWI/SNF chromatin remodeling complex can further promote the NRF2-mediated transcriptional activation of SLC7A11. However, p53 and ATF3 inhibit the expression of SLC7A11 under basal conditions. In epigenetics, the methylation of H3K4 can activate the transcription of SLC7A11, whereas the methylation of H3K9me3 and H3K27me3 can inhibit the transcription activity of SLC7A11. BRD4 can inhibit the transcription of SLC7A11 by regulating histone acetylation. The stability of SLC7A11 mRNA can be regulated by microRNA. miR-139-5p, mir-27a, and mir-375 can destroy the stability of SLC7A11 mRNA and inhibit its transcription. mTORC2 can regulate the phosphorylation of SLC7A11 at serine site 26 and inhibit the transport activity of SLC7A11 directly or through the AKT signaling pathway. CD44v and OTUB1 can inhibit the degradation of SLC7A11, thereby stabilizing the SLC7A11 protein and improving its transport activity. GCN2, general control nonderepressible 2; eIF2α, eukaryotic initiation factor 2α; KEAP1, kelch-like ECH-associated protein 1; NRF2, nuclear erythroid 2-related factor 2; mTORC2, mammalian target of rapamycin complex 2; OTUB1, OTU deubiquitinase ubiquitin aldehyde binding 1; ATF, activating transcription factor; p53, tumor protein 53; SWI/SNF, switch/sucrose non-fermentable modeling complex; BRD4, bromodomain-containing protein 4; miR, microRNA; CD44v, CD44 variant; SLC7A11, solute carrier family 7 member 11; SLC3A2, solute carrier family 3 member 2.
Paper: Research progress on SLC7A11 in the regulation of cystine/cysteine metabolism in tumors. Xiang Tang, et al. Oncol Lett. 2022 Feb;23(2):47. PMC8721856, F2
Pathway figure: Research progress on SLC7A11 in the regulation of cystine/cysteine metabolism in tumors
